(2E)-Octadecenoyl-CoA (cpd14937) in ModelSEED biochemistry

formula C39H64N7O17P3S, charge -4, mass 1028.0; SMILES CCCCCCCCCCCCCCC/C=C/C(=O)SCCNC(=O)CCNC(=O)[C@H](O)C(C)(C)COP(=O)([O-])OP(=O)([O-])OC[C@H]1O[C@@H](n2cnc3c(N)ncnc32)[C@H](O)[C@@H]1OP(=O)([O-])[O-]; InChIKey NBCCUIHOHUKBMK-ZDDAFBBHSA-J

Synonyms: (2E)-octadec-2-enoyl-CoA; (2E)-octadec-2-enoyl-CoA(4-); (2E)-octadec-2-enoyl-coenzyme A(4-); (2E)-octadecenoyl-CoA(4-); 3'-phosphonatoadenosine 5'-{3-[(3R)-3-hydroxy-2,2-dimethyl-4-({3-[(2-{[(2E)-octadec-2-enoyl]sulfanyl}ethyl)amino]-3-oxopropyl}amino)-4-oxobutyl] diphosphate}; trans-2,3-dihydro-stearenoyl-CoA; trans-octadec-2-enoyl-CoA; trans-2-octadecenoyl-coenzyme A(4-)

KEGG C16218; MetaCyc CPD-10262; ChEBI 71412; BiGG od2coa

Formed in:
- 3-Hydroxystearoyl-CoA <=> H2O + (2E)-Octadecenoyl-CoA (rxn07574, EC 4.2.1.-)
- (S)-3-Hydroxyoctadecanoyl-CoA <=> H2O + (2E)-Octadecenoyl-CoA (rxn08413, EC 4.2.1.17)
- Octadecenoyl-CoA <=> H+ + (2E)-Octadecenoyl-CoA (rxn09038, EC 5.3.3.8)
- O2 + strcoa => H2O2 + (2E)-Octadecenoyl-CoA (rxn09475, EC 1.3.3.6)
- (3R)-3-hydroxy-stearoyl-CoA <=> H2O + (2E)-Octadecenoyl-CoA (rxn24391, EC 4.2.1.-, 4.2.1.119)
- Oleoyl-CoA <=> (2E)-Octadecenoyl-CoA (rxn50369)
- H+ + strcoa + oxidized [electron-transfer flavoprotein] <=> Reduced electron-transferring flavoprotein + (2E)-Octadecenoyl-CoA (rxn52428)
- strcoa + ETF-Oxidized <=> (2E)-Octadecenoyl-CoA + ETF-Reduced (rxn57064)
Consumed in:
- NADPH + H+ + (2E)-Octadecenoyl-CoA => NADP + strcoa (rxn07575, EC 1.3.1.-, 1.3.1.38)
- FADH2 + (2E)-Octadecenoyl-CoA => FAD + strcoa (rxn08053, EC 1.3.99.3)